Kinetic measurements of one enzymatic reaction
Escherichia coli: acetylornithine deacetylase (EC 3.5.1.16), argE (P23908). Source: Mechanistic analysis of the argE-encoded N-acetylornithine deacetylase (PMID 10684608).
  - forward direction; cofactor Co2+; rate law Michaelis-Menten; recombinant; pH 7, 25 °C; Km(N-Acetyl-L-glutamine) 0.0024 ± 0.0002 M, concentration(N-Acetyl-L-glutamine) 0 to 0.05 M, concentration(Co2+) 0.0001 M, kcat 260 ± 7 s^-1, kcat/Km(N-Acetyl-L-glutamine) 1.1e+05 M^-1 s^-1

Reaction: H2O + N-Acetyl-L-glutamine <-> L-Glutamine + Acetate (SABIO-RK)